12 Hydroxy arachidonic acid (Homo sapiens): relations recorded in Recon X
These relations were computed from reaction records, so a cited paper may support only one of the underlying steps.

12 Hydroxy arachidonic acid is produced from arachidonate [PMID 2574990, 11996015, 15579107].